Pathway: myo-inositol biosynthesis
Organism: Xenopus tropicalis (Western clawed frog) (Silurana tropicalis)

Class: Polyol metabolism

Sub-pathway: myo-inositol from D-glucose 6-phosphate
Step 2 of 2: Inositol monophosphatase 3, gene bpnt2, UniProt Q28CL4, EC 3.1.3.25
  a myo-inositol phosphate + H2O = myo-inositol + phosphate [RHEA:24056]
  Cofactors: Mg(2+)
  Location: Membrane; Single-pass membrane protein
